Dextroamphetamine sulfate (USP)
KEGG drug D02078
Also called: Dexedrine (TN); Dextrostat (TN)

[Properties]
Formula: (C9H13N)2. H2SO4
Exact mass: 368.1770
Mol weight: 368.49

[Efficacy]
Stimulant (central)

[Diseases]
Narcolepsy
Attention deficit disorder with hyperactivity

[Targets]
SLC18A2 (VMAT2)
SLC6A2 (NAT1)
SLC6A3 (DAT1)

[Pathways of the targets]
Synaptic vesicle cycle (hsa04721)
Dopaminergic synapse (hsa04728)
Amphetamine addiction (hsa05031)

[Metabolism]
Enzyme: CYP2D6

[Class]
Neuropsychiatric agent
DG03085  Selective norepinephrine reuptake inhibitor (NRI)
Metabolizing enzyme substrate
DG01644  CYP2D6 substrate

[Products]
DEXTROAMPHETAMINE (Tris Pharma), DEXTROAMPHETAMINE SULFATE (Actavis Pharma), DEXTROAMPHETAMINE SULFATE (Amneal Pharmaceuticals of New York LLC), DEXTROAMPHETAMINE SULFATEEXTENDED-RELEASE (Amneal Pharmaceuticals of New York LLC), ZENZEDI (Arbor Pharmaceuticals), DEXTROAMPHETAMINE SULFATE (Aurolife Pharma), PROCENTRA (Independence Pharmaceuticals), DEXTROAMPHETAMINE SULFATE (KVK-Tech), DEXTROAMPHETAMINE SULFATE (Lupin Pharmaceuticals), DEXTROAMPHETAMINE SULFATE (Mayne Pharma), DEXTROAMPHETAMINE SULFATE (Mikart), DEXTROAMPHETAMINE SULFATE (Prasco Laboratories), DEXTROAMPHETAMINE SULFATE (SUNRISE PHARMACEUTICAL), DEXTROAMPHETAMINE SULFATE (SpecGx LLC), DEXTROAMPHETAMINE SULFATE (SpecGx LLC), DEXTROAMPHETAMINE SULFATE (Teva Pharmaceuticals USA), DEXTROAMPHETAMINE SULFATE (Wilshire Pharmaceuticals), DEXTROAMPHETAMINE SULFATE (Zydus Pharmaceuticals (USA))

[Classification]
Anatomical Therapeutic Chemical (ATC) classification > N NERVOUS SYSTEM > N06 PSYCHOANALEPTICS > N06B PSYCHOSTIMULANTS, AGENTS USED FOR ADHD AND NOOTROPICS > N06BA Centrally acting sympathomimetics > N06BA02 Dexamfetamine
USP drug classification > Central Nervous System Agents > Attention Deficit Hyperactivity Disorder Agents, Amphetamines > Dextroamphetamine
Drug groups > Neuropsychiatric agent > DG03085  Selective norepinephrine reuptake inhibitor (NRI) > DG00967  Dexamfetamine
Drug groups > Metabolizing enzyme substrate > DG01644  CYP2D6 substrate > DG00967  Dexamfetamine
Target-based classification of drugs > Transporters > Solute carrier family > SLC6 > SLC6A2 (NAT1)
Target-based classification of drugs > Transporters > Solute carrier family > SLC6 > SLC6A3 (DAT1)
Target-based classification of drugs > Transporters > Solute carrier family > SLC18 > SLC18A2 (VMAT2)
Drug metabolizing enzymes and transporters [br08309.html] > Drug metabolizing enzymes

[Comment]
ATC code: N06BA02
Chemical structure group: DG00967
Product (DG00967): D03740<US> D02078<US>
Product (mixture): D11624<US>

[Cross-references]
CAS: 51-63-8
PubChem: 7849140
ChEBI: 51064
LigandBox: D02078
NIKKAJI: J252.880K
